Automatic matches of the figure's words to Homo sapiens gene names (unchecked): HK2, MYC, G6PD, PFKFB3, TKTL1, TIGAR, FAS, LDHA, PDK1, IDH2, IDH1, GLS
Automatic matches of the figure's words to Mus musculus gene names (unchecked): Hk2, Myc, Pfkfb3, Tktl1, Tigar, Fas, Ldha, Pdk1, Idh2, Idh1, Gls

Caption: Metabolic remodeling in cancer cells and regulation by signaling pathways involving oncogenes and tumor suppressor genes. The key enzymes of glycolysis, the TCA cycle, the pentose phosphate pathway, glutaminolysis, nucleotide, and lipid biosynthesis are shown as the regulation points by oncogenes and tumor suppressor genes.
Paper: Metabolism and Brain Cancer. Suely Kazue Nagahashi Marie, et al. Clinics (Sao Paulo). 2011 Jun;66(Suppl 1):33-43. PMC3118436, F2
Pathway figure: Metabolic remodeling in cancer cells and regulation by signaling pathways involving oncogenes and tumor suppressor genes
